8-isoprostaglandin A2
Homo sapiens, Comparative Toxicogenomics Database, MeSH C117466

Interactions in context:
- GSTA4 protein affects the metabolism of 8-isoprostaglandin A2 (PMID 14727915)
- GSTA4 protein affects the metabolism of and results in decreased activity of 8-isoprostaglandin A2 (PMID 12230403)
